2-chloro-N-(2-ethyl,6-methylphenyl)acetamide (cpd32646) in ModelSEED biochemistry

formula C11H14ClNO, charge 0, mass 211.691; SMILES CCc1cccc(C)c1NC(=O)CCl; InChIKey SMINYPCTNJDYGK-UHFFFAOYSA-N

Synonyms: 2-chloro-2'-ethyl-6'-methylacetanilide; N-(2-ethyl-6-methylphenyl)-2-chloroacetamide; N-chloroacetyl-2-ethyl-6-methylaniline; chloroacetyl-2-ethyl-6-methylaniline

MetaCyc CPD-18960; ChEBI 136494

Formed in:
- O2 + 2 H+ + Acetochlor + 2 Reduced-ferredoxins <=> H2O + 2 Oxidized-ferredoxins + 2-chloro-N-(2-ethyl,6-methylphenyl)acetamide + ethyl formate (rxn48474)
- O2 + 2 H+ + Acetochlor + 2 reduced [2Fe-2S]-[ferredoxin] <=> H2O + 2-chloro-N-(2-ethyl,6-methylphenyl)acetamide + ethyl formate + 2 oxidized [2Fe-2S]-[ferredoxin] (rxn53282)